Organism: Bos taurus
Type: enzyme
General function: Involved in retinal binding
Specific function: Cytosolic CRABPs may regulate the access of retinoic acid to the nuclear retinoic acid receptors.

Associated metabolites:
Vitamin A; Retinal; Retinoic acid; 9-cis-Retinoic acid; Retinoyl b-glucuronide; 13-cis-Retinoic acid

Protein: Cellular retinoic acid-binding protein 1 (gene CRABP1, UniProt P62964, BMDBP01885)